Baculoviral IAP repeat-containing protein 7 (gene BIRC7, UniProt Q96CA5, HMDBP14440); also called Kidney inhibitor of apoptosis protein, Livin, Melanoma inhibitor of apoptosis protein, RING finger protein 50, RING-type E3 ubiquitin transferase BIRC7, KIAP, ML-IAP

Organism: Homo sapiens
EC: 2.3.2.27
Specific function: Apoptotic regulator capable of exerting proapoptotic and anti-apoptotic activities and plays crucial roles in apoptosis, cell proliferation, and cell cycle control. Its anti-apoptotic activity is mediated through the inhibition of CASP3, CASP7 and CASP9, as well as by its E3 ubiquitin-protein ligase activity. As it is a weak caspase inhibitor, its anti-apoptotic activity is thought to be due to its ability to ubiquitinate DIABLO/SMAC targeting it for degradation thereby promoting cell survival. May contribute to caspase inhibition, by blocking the ability of DIABLO/SMAC to disrupt XIAP/BIRC4-caspase interactions. Protects against apoptosis induced by TNF or by chemical agents such as adriamycin, etoposide or staurosporine. Suppression of apoptosis is mediated by activation of MAPK8/JNK1, and possibly also of MAPK9/JNK2. This activation depends on TAB1 and NR2C2/TAK1. In vitro, inhibits CASP3 and proteolytic activation of pro-CASP9. Isoform 1 blocks staurosporine-induced apoptosis. Isoform 2 blocks etoposide-induced apoptosis. Isoform 2 protects against natural killer (NK) cell killing whereas isoform 1 augments killing.
Domains: BIR (PF00653)

Pathways
Apoptosis - multiple species (map04215); Small cell lung cancer (map05222); Toxoplasmosis (map05145); Ubiquitin mediated proteolysis (map04120)

Gene Ontology
Biological process: regulation of natural killer cell apoptotic process; lens development in camera-type eye; positive regulation of protein ubiquitination; protein ubiquitination; regulation of cell proliferation; activation of JUN kinase activity; regulation of cell cycle; negative regulation of apoptotic process
Cellular component: cytosol; centrosome; nucleoplasm; Golgi apparatus; nucleus; cytoplasm
Molecular function: enzyme binding; cysteine-type endopeptidase inhibitor activity involved in apoptotic process; ubiquitin-protein ligase activity; ubiquitin protein ligase activity; metal ion binding; cysteine-type endopeptidase inhibitor activity

References
PMID 15489334, PMID 11780052, PMID 12975309, PMID 11162435, PMID 11322947, PMID 11024045, PMID 11801603, PMID 11865055, PMID 16729033, PMID 18034418, PMID 19074843, PMID 21617971, PMID 12846571, PMID 15485396